Automatic matches of the figure's words to Homo sapiens gene names (unchecked): BRAF, TCF20, GHR, MTOR

Caption: Growth hormone (GH) binding to the growth hormone receptor (GHR) activates several signalling cascades that support tumour growth and metastasis. GHR stimulates the JAK2–STAT5 pathway, the PI3K–AKT–mTOR axis, NF-κB, the TCF20-NRF2 and the Ras–RAF–MEK–ERK cascades, each contributing to increased proliferation and metastasis
Paper: The role of growth hormone in metastasis and angiogenesis of breast cancer. Tamanna Alam, et al. Biosci Rep. 2026 Feb 18;46(2). PMC13078390, F3
Pathway figure: GH/GHR-driven signalling pathways that promote breast cancer progression
